A drug

[Properties]
- Formula: C21H14F6O5
- Exact mass: 460.0745
- Mol weight: 460.32

[Efficacy]
- Anticoagulant

[Targets]
- VKORC1

[Pathways of the targets]
- Ubiquinone and other terpenoid-quinone biosynthesis (hsa00130)

[Interactions]
- Drug interaction

[Class]
- Blood modifier agent
- DG01950  Antithrombotic agent
- DG01708  Coumarin anticoagulant
- DG01760  Warfarin and analog

The drug described above: Tecarfarin (USAN/INN)
KEGG drug D09676

[Classification]
- Drug groups > Blood modifier agent > DG01950  Antithrombotic agent > DG01708  Coumarin anticoagulant > DG01760  Warfarin and analog > DG01390  Tecarfarin
- Target-based classification of drugs > Enzymes > Oxidoreductases (EC1) > Vitamin-K-epoxide reductase > VKORC1

[Comment]
- Coumarin derivative
- Chemical structure group: DG01390

[Cross-references]
- CAS: 867257-26-9
- PubChem: 124490416
- LigandBox: D09676
